hsa-miR-4651
Homo sapiens, miRTarBase

Content: experimentally tested microRNA to target interactions; genes are those of the organism named

Weak evidence from HITS-CLIP, PMID 19536157 (4):
- ELN (elastin)
- FXN (frataxin)
- NKIRAS2 (NFKB inhibitor interacting Ras like 2)
- SLFN12 (schlafen family member 12)

Weak evidence from HITS-CLIP, PMID 23313552 (4):
NPR1 OTUD5 ATXN2 APOL6

Weak evidence from HITS-CLIP, PMID 23824327 (6):
- CACUL1 (CDK2 associated cullin domain 1)
- KRT74 (keratin 74)
- LRTOMT (leucine rich transmembrane and O-methyltransferase domain containing)
- CRLF1 (cytokine receptor like factor 1)
- PPARA (peroxisome proliferator activated receptor alpha)
- RIF1 (replication timing regulatory factor 1)

Weak evidence from HITS-CLIP, PMID 24906430 (2):
GLI2, MAPK10

Weak evidence from HITS-CLIP, PMID 27418678 (2):
MAF, PRKAR2A

Weak evidence from HITS-CLIP, PMID 28735896 (1):
SLC66A2

Weak evidence from PAR-CLIP, PMID 20371350 (6):
- ANKRD13B (ankyrin repeat domain 13B)
- ARPC3 (actin related protein 2/3 complex subunit 3)
- PTPRF (protein tyrosine phosphatase receptor type F)
- TOB2 (transducer of ERBB2, 2)
- YKT6 (YKT6 vesicular SNARE protein)
- ZBTB7A (zinc finger and BTB domain containing 7A)

Weak evidence from PAR-CLIP, PMID 21572407 (2):
ADM, MARCHF9

Weak evidence from PAR-CLIP, PMID 22012620 (1):
CCSAP

Weak evidence from PAR-CLIP, PMID 23446348 (10):
CECR2, DNAJC8, GLRX, H2AC21, H3-4, LEAP2, PPP1R9B, SETBP1, TPM3, ZNF321P

Weak evidence from PAR-CLIP, PMID 23592263 (78):
AP2M1, APEX1, ARMH3, ASB6, B3GALNT2, BMP2, C19orf53, CABP4, CALR, CAPN15, CCDC6, CDH6, COX10, CSTF2, CTDNEP1, CYP11A1, CYP2B6, CYP2W1, DCX, DDA1, DDX39B, DLGAP3, EPN1, FOXRED2, FTSJ3,
HDGF, IP6K1, KCNK3, KIAA1614, KLF16, KLHDC8A, LY6E, MAX, MDM4, MFRP, MID1IP1, MUC17, NAA50, NACC1, NGFR, NKX2-2, ONECUT3, PACSIN1, PHYKPL, PNMA8B, PNPLA6, PPM1F, PPP6R1, PRRC2B, RAB15,
RCE1, RHOXF2B, RREB1, RTN4R, SAA1, SEC22C, SEPTIN8, SESTD1, SETD1B, SF3B3, SPATA6, SRSF1, STMN3, TIMCC, TMBIM6, TMED10, TMEM43, TP53, TRIM28, TRIM44, TXLNA, UBTF, UCK1, UQCRH, VSIR,
XRCC3, YIPF2, ZC3H12B

Weak evidence from PAR-CLIP, PMID 24398324 (6):
- ANKRD45 (ankyrin repeat domain 45)
- NCOA3 (nuclear receptor coactivator 3)
- PCGF3 (polycomb group ring finger 3)
- PLCG2 (phospholipase C gamma 2)
- USH1G (USH1 protein network component sans)
- ZNF385A (zinc finger protein 385A)

Weak evidence from PAR-CLIP, PMID 26701625 (60):
SECISBP2L, POLL, CNBP, LMNB2, TOR2A, MLLT1, CTXN1, E2F4, PABPN1, RAB1B, MAFG, MLX, PLEKHM1, TFAP4, PLEC, FKBP8, SPSB1, ARHGDIA, CD276, REXO1, TCF3, R3HDM4, GIGYF1, FBXL19, TMEM138,
ZMIZ2, SPRY4, FBRS, GINS3, GLIS2, LARP1, ZBTB46, PLD3, SCAMP4, CCND1, FBXL18, CBX6, MTSS2, LIMK1, PKM, GDI1, C22orf39, BCL2L1, DAB2IP, ESS2, OGDH, RBM28, ARL2, ARL4C, RPS6KA4,
CHERP, GET3, MAPKAPK2, MYH14, MPP2, UNC5B, ATG9A, HOXB6, HOXA7, SELENON

Weak evidence from PAR-CLIP, PMID 27292025 (10):
- RAB5C (RAB5C, member RAS oncogene family)
- TLN1 (talin 1)
- PPIA (peptidylprolyl isomerase A)
- TESPA1 (thymocyte expressed, positive selection associated 1)
- ANKFY1 (ankyrin repeat and FYVE domain containing 1)
- SPCS3 (signal peptidase complex subunit 3)
- RHOB (ras homolog family member B)
- MDK (midkine)
- SGSM2 (small G protein signaling modulator 2)
- NDUFB11 (NADH:ubiquinone oxidoreductase subunit B11)
